iDPM21RW: Model of Dolosigranulum pigrum 83VPs KB5 (BioModels MODEL2012220003): Glycerolipid metabolism - Dolosigranulum pigrum
Organism: Dolosigranulum pigrum
8 reactions and 8 genes.

- D-Glyceraldehyde + H+ + NADH ⇌ Glycerol + NAD+ in the cytosol. Alcohol dehydrogenase (glycerol) (EC 1.1.1.72, 1.1.1.21), encoded by WP_143333867.1.
- Glycerol + NAD+ → Dihydroxyacetone + H+ + NADH in the cytosol. Glycerol dehydrogenase (EC 1.1.1.6), no gene assigned.
- ATP + Dihydroxyacetone → ADP + Dihydroxyacetone phosphate + H+ in the cytosol. Dihydroxyacetone kinase (EC 2.7.1.29), encoded by WP_004634720.1 or WP_112787558.1.
- Dihydroxyacetone + Phosphoenolpyruvate → Dihydroxyacetone phosphate + Pyruvate in the cytosol. Dihydroxyacetone phosphotransferase (EC 2.7.1.121), encoded by WP_143333875.1 or (WP_112787558.1 and WP_143333875.1) or (WP_112787558.1 and WP_143333252.1 and WP_143333875.1).
- ATP + Glycerol → ADP + Glycerol 3-phosphate + H+ in the cytosol. Glycerol kinase (EC 2.7.1.30), encoded by WP_112767450.1.
- Glycerol 3-phosphate + H2O → Glycerol + Phosphate in the cytosol. Glycerol-3-phosphatase (EC 3.1.3.21), encoded by WP_143333133.1.
- ATP + (R)-Glycerate → 3-Phospho-D-glycerate + ADP + H+ in the cytosol. Glycerate kinase (EC 2.7.1.31), encoded by WP_143333127.1.
- ATP + (R)-Glycerate → D-Glycerate 2-phosphate + ADP + H+ in the cytosol. Glycerate kinase (EC 2.7.1.165, 2.7.1.31), encoded by WP_143333127.1.

Genes: WP_143333867.1, WP_004634720.1, WP_112787558.1, WP_143333875.1, WP_143333252.1, WP_143333133.1, WP_143333127.1, WP_112767450.1